Possible Homo sapiens genes, matched automatically to the figure's text: GRB2, TRADD, TRAF2, TRAF5, PDK1, CASP9, BAD

Caption: The active components of Radix Codonopsis promote lung cancer cell death and inhibitinvasion and metastasis. luteolin and Polyacetylenes can promote the apoptosis of lung cancercells by inhibiting PI3K/AKT, NF-kB and Caspase pathways. luteolin also attenuated EMT byinhibiting PI3K/AKT/NF-kB pathway and activating MEK/RK signaling pathway
Paper: Radix Codonopsis: a review of anticancer pharmacological activities. Cai-Yue Liu, et al. Front Pharmacol. 2024;15(NA). PMC11747557, F5
Pathway figure: Active components of Radix Codonopsis promote lung cancer cell death and inhibitinvasion and metastasis
